Enzyme: DBF2
Species: Saccharomyces cerevisiae
Database: iPTMnet
Note: the organism is that of the substrates

Substrates (phosphorylation sites) (1):
- CDC14 (phosphoprotein phosphatase CDC14): S531 (PhosphoGRID); S537 (PhosphoGRID); S546 (PhosphoGRID); S548 (PhosphoGRID); PMID 19221193
